Lipid IV(A) biosynthesis in Gillisella ampelina (strain ATCC BAA-846 / DSM 112012 / S4) (Agrobacterium vitis)

Class: Glycolipid biosynthesis

Sub-pathway: lipid IV(A) from (3R)-3-hydroxytetradecanoyl-[acyl-carrier-protein] and UDP-N-acetyl-alpha-D-glucosamine
Step 1 of 6: Acyl-[acyl-carrier-protein]--UDP-N-acetylglucosamine O-acyltransferase, gene lpxA (Avi_2513), UniProt B9JX23, EC 2.3.1.129
  a (3R)-hydroxyacyl-[ACP] + UDP-N-acetyl-alpha-D-glucosamine = a UDP-3-O-[(3R)-3-hydroxyacyl]-N-acetyl-alpha-D-glucosamine + holo-[ACP] [RHEA:67812]
  Location: Cytoplasm
  Evidence for the pathway: by sequence model
Step 6 of 6: Tetraacyldisaccharide 4'-kinase, gene lpxK (Avi_0897), UniProt B9JSD8, EC 2.7.1.130
  a lipid A disaccharide + ATP = a lipid IVA + ADP + H(+) [RHEA:67840]
  Evidence for the pathway: by sequence model
